Ligand: bradyzide
Type: synthetic organic

Targets:
1. B2 receptor [Bdkrb2] (antagonist; pKi 9.2-9.5; rat; PMID 10694205)
2. B2 receptor [BDKRB2] (antagonist; pKi 6.3-6.5; human; PMID 10694205)